Caption: Calicheamicin and its biosynthesis. A, structure of calicheamicin γ′1 with the incorporated acetate units in the 10-membered enediyne moiety highlighted in bold sticks. B, early steps of the biosynthetic pathway of the 10-membered enediyne as proposed by Kong et al. (). The incorporated acetate units are highlighted in bold sticks with the configuration of the double bonds in the intermediates arbitrarily assigned. (AT, acyl transferase; KS, ketoacyl synthase; ACP, acyl carrier protein; KR, ketoreductase; DH, dehydratase; and PPTase, phosphopantetheinyl transferase.).
Paper: Structure and Catalytic Mechanism of the Thioesterase CalE7 in Enediyne Biosynthesis. Masayo Kotaka, et al. J Biol Chem. 2009 Jun 5;284(23):15739-15749. PMC2708871, F1
Pathway figure: Calicheamicin and its biosynthesis
